# Tuberonic acid glucoside
KEGG compound C08558
Also called: 12-Hydroxyjasmonic acid 12-O-beta-D-glucoside

[Properties]
- Formula: C18H28O9
- Exact mass: 388.1733
- Mol weight: 388.41

[Classification]
- Lipids > FA  Fatty acyls > FA02 Octadecanoids > FA0202 Jasmonic acids
- Lipids > FA  Fatty acyls > FA13 Fatty acyl glycosides > FA1301 Fatty acyl glycosides of mono- and disaccharides

[Cross-references]
- CAS: 120399-24-8
- PubChem: 10751
- ChEBI: 37419
- LIPIDMAPS: LMFA02020207 LMFA13010032
- KNApSAcK: C00001326
- NIKKAJI: J759.874B
